Curated chemical-gene interactions, Comparative Toxicogenomics Database
Organism: Equus caballus

Interactions in context:
- the compound results in decreased susceptibility to [salsolinol co-treated with [FTH1 protein binds to FTL protein]] (PMID 19433265)

Compound: Sodium Azide (MeSH D019810)
